A KEGG ortholog group

Pathways:
Wnt signaling pathway (map04310)

Diseases:
Nephronophthisis (H00537)

Functional classification:
KEGG Orthology (KO) > Brite Hierarchies > Protein families: signaling and cellular processes > Cilium and associated proteins
Cilium and associated proteins > Primary cilia and associated proteins > Nephronophthisis-related proteins

The ortholog described above: inversin
KEGG ortholog K19626
Symbol: INVS

Genes in model organisms:
Homo sapiens (human): INVS
Mus musculus (house mouse): Invs
Rattus norvegicus (rat): Invs
Danio rerio (zebrafish): invs

References:
Lienkamp S et al. Inversin, Wnt signaling and primary cilia. Differentiation 83:S49-55 (2012) PMID:22206729
Bellavia S et al. A homozygous mutation in INVS causing juvenile nephronophthisis with abnormal reactivity of the Wnt/beta-catenin pathway. Nephrol Dial Transplant 25:4097-102 (2010) PMID:20798123
